Organism: Mus musculus (Mouse)

Member: Dihydrolipoyllysine-residue succinyltransferase component of 2-oxoglutarate dehydrogenase complex, mitochondrial, gene Dlst, UniProt Q9D2G2, EC 2.3.1.61
  N(6)-[(R)-S(8)-succinyldihydrolipoyl]-L-lysyl-[protein] + CoA => N(6)-[(R)-dihydrolipoyl]-L-lysyl-[protein] + succinyl-CoA [RHEA:15213]
  Cofactors: (R)-lipoate
  Location: Mitochondrion matrix. Nucleus
  Function: Dihydrolipoamide succinyltransferase (E2) component of the 2-oxoglutarate dehydrogenase complex (By similarity). The 2-oxoglutarate dehydrogenase complex catalyzes the overall conversion of 2-oxoglutarate to succinyl-CoA and CO(2) (By similarity). The 2-oxoglutarate dehydrogenase complex is mainly active in the mitochondrion. A fraction of the 2-oxoglutarate dehydrogenase complex also localizes in the nucleus and is required for lysine succinylation of histones: associates with KAT2A on chromatin and provides succinyl-CoA to histone succinyltransferase KAT2A (By similarity).
  Evidence for the pathway: by similarity
Member: Succinate dehydrogenase cytochrome b560 subunit, mitochondrial, gene Sdhc, UniProt Q9CZB0
  Cofactors: heme b
  Location: Mitochondrion inner membrane; Multi-pass membrane protein
  Function: Membrane-anchoring subunit of succinate dehydrogenase (SDH) that is involved in complex II of the mitochondrial electron transport chain and is responsible for transferring electrons from succinate to ubiquinone (coenzyme Q) (By similarity). SDH also oxidizes malate to the non-canonical enol form of oxaloacetate, enol-oxaloacetate. Enol-oxaloacetate, which is a potent inhibitor of the succinate dehydrogenase activity, is further isomerized into keto-oxaloacetate (By similarity).
  Evidence for the pathway: by similarity
Member: Succinate dehydrogenase [ubiquinone] cytochrome b small subunit, mitochondrial, gene Sdhd, UniProt Q9CXV1
  Location: Mitochondrion inner membrane; Multi-pass membrane protein
  Function: Membrane-anchoring subunit of succinate dehydrogenase (SDH) that is involved in complex II of the mitochondrial electron transport chain and is responsible for transferring electrons from succinate to ubiquinone (coenzyme Q) (By similarity). SDH also oxidizes malate to the non-canonical enol form of oxaloacetate, enol-oxaloacetate (By similarity). Enol-oxaloacetate, which is a potent inhibitor of the succinate dehydrogenase activity, is further isomerized into keto-oxaloacetate (By similarity).
  Evidence for the pathway: by similarity

Sub-pathway: isocitrate from oxaloacetate
Step 1 of 2: Citrate synthase, mitochondrial, gene Cs, UniProt Q9CZU6, EC 2.3.3.1
  oxaloacetate + acetyl-CoA + H2O = citrate + CoA + H(+) [RHEA:16845]
  Location: Mitochondrion matrix
Step 2 of 2: Aconitate hydratase, mitochondrial, gene Aco2, UniProt Q99KI0, EC 4.2.1.3
  citrate = D-threo-isocitrate [RHEA:10336] PMID:32212192
  citrate => cis-aconitate + H2O [RHEA:10228]
  cis-aconitate + H2O => D-threo-isocitrate [RHEA:22144]
  Cofactors: [4Fe-4S] cluster
  Location: Mitochondrion matrix
  Function: Mitochondrial aconitate hydratase that converts citrate to isocitrate via cis-aconitate in the tricarboxylic (TCA) cycle (PubMed:32212192, PubMed:41763199). Mainly required to clear excess citrate; citrate accumulation activating the integrated stress response (ISR) and impairing cell fitness (PubMed:41763199).
  Evidence for the pathway: experimental (PMID:32212192, PMID:41763199)

Sub-pathway: succinate from succinyl-CoA (ligase route)
Step 1 of 1: Succinate--CoA ligase [ADP-forming] subunit beta, mitochondrial, gene Sucla2, UniProt Q9Z2I9, EC 6.2.1.5, 6.2.1.-, 6.2.1.9
  succinate + ATP + CoA = succinyl-CoA + ADP + phosphate [RHEA:17661]
  (S)-malate + ATP + CoA = (S)-malyl-CoA + ADP + phosphate [RHEA:26193]
  Cofactors: Mg(2+)
  Location: Mitochondrion
  Function: ATP-specific succinyl-CoA synthetase functions in the citric acid cycle (TCA), coupling the hydrolysis of succinyl-CoA to the synthesis of ATP and thus represents the only step of substrate-level phosphorylation in the TCA. The beta subunit provides nucleotide specificity of the enzyme and binds the substrate succinate, while the binding sites for coenzyme A and phosphate are found in the alpha subunit. Also able to act as an ATP-specific itaconyl- and malyl-CoA synthetase.
  Evidence for the pathway: by sequence model
Step 1 of 1: Succinate--CoA ligase [ADP/GDP-forming] subunit alpha, mitochondrial, gene Suclg1, UniProt Q9WUM5, EC 6.2.1.4, 6.2.1.5, 6.2.1.-, 6.2.1.9
  succinate + ATP + CoA = succinyl-CoA + ADP + phosphate [RHEA:17661]
  GTP + succinate + CoA = succinyl-CoA + GDP + phosphate [RHEA:22120]
  (S)-malate + ATP + CoA = (S)-malyl-CoA + ADP + phosphate [RHEA:26193]
  Location: Mitochondrion
  Evidence for the pathway: by sequence model
Step 1 of 1: Succinate--CoA ligase [GDP-forming] subunit beta, mitochondrial, gene Suclg2, UniProt Q9Z2I8, EC 6.2.1.4, 6.2.1.-
  GTP + succinate + CoA = succinyl-CoA + GDP + phosphate [RHEA:22120]
  Cofactors: Mg(2+)
  Location: Mitochondrion
  Evidence for the pathway: by sequence model

Sub-pathway: fumarate from succinate (eukaryal route)
Step 1 of 1: Succinate dehydrogenase [ubiquinone] flavoprotein subunit, mitochondrial, gene Sdha, UniProt Q8K2B3, EC 1.3.5.1, 1.1.5.-
  a ubiquinone + succinate = a ubiquinol + fumarate [RHEA:13713]
  (R)-malate + a quinone => enol-oxaloacetate + a quinol [RHEA:79827]
  (S)-malate + a quinone => enol-oxaloacetate + a quinol [RHEA:79831]
  Cofactors: FAD
  Regulation: Enol-oxaloacetate inhibits the succinate dehydrogenase activity.
  Location: Mitochondrion inner membrane; Peripheral membrane protein; Matrix side
  Evidence for the pathway: by similarity
Step 1 of 1: Succinate dehydrogenase [ubiquinone] iron-sulfur subunit, mitochondrial, gene Sdhb, UniProt Q9CQA3, EC 1.3.5.1, 1.1.5.-
  a quinone + succinate = fumarate + a quinol [RHEA:40523]
  (R)-malate + a quinone => enol-oxaloacetate + a quinol [RHEA:79827]
  (S)-malate + a quinone => enol-oxaloacetate + a quinol [RHEA:79831]
  Cofactors: [2Fe-2S] cluster, [3Fe-4S] cluster, [4Fe-4S] cluster
  Regulation: Enol-oxaloacetate inhibits the succinate dehydrogenase activity.
  Location: Mitochondrion inner membrane; Peripheral membrane protein; Matrix side
  Function: Iron-sulfur protein (IP) subunit of the succinate dehydrogenase complex (mitochondrial respiratory chain complex II), responsible for transferring electrons from succinate to ubiquinone (coenzyme Q) (By similarity). SDH also oxidizes malate to the non-canonical enol form of oxaloacetate, enol-oxaloacetate. Enol-oxaloacetate, which is a potent inhibitor of the succinate dehydrogenase activity, is further isomerized into keto-oxaloacetate (By similarity).

Sub-pathway: (S)-malate from fumarate
Step 1 of 1: Fumarate hydratase, mitochondrial, gene Fh, UniProt P97807, EC 4.2.1.2
  fumarate + H2O => (S)-malate [RHEA:12460]
  (S)-malate => fumarate + H2O [RHEA:12460] PMID:23643539
  Location: [Isoform Mitochondrial]: Mitochondrion. [Isoform Cytoplasmic]: Cytoplasm, cytosol. Nucleus. Chromosome
  Function: Catalyzes the reversible stereospecific interconversion of fumarate to L-malate (PubMed:23643539). Experiments in different species have demonstrated that specific isoforms of this protein act in defined pathways and favor one direction over the other (Probable).
  Function: [Isoform Mitochondrial]: Catalyzes the hydration of fumarate to L-malate in the tricarboxylic acid (TCA) cycle to facilitate a transition step in the production of energy in the form of NADH.
  Function: [Isoform Cytoplasmic]: Catalyzes the dehydration of L-malate to fumarate (PubMed:23643539). Fumarate metabolism in the cytosol plays a role during urea cycle and arginine metabolism; fumarate being a by-product of the urea cycle and amino-acid catabolism (PubMed:23643539). Also plays a role in DNA repair by promoting non-homologous end-joining (NHEJ) (By similarity). In response to DNA damage and phosphorylation by PRKDC, translocates to the nucleus and accumulates at DNA double-strand breaks (DSBs): acts by catalyzing formation of fumarate, an inhibitor of KDM2B histone demethylase activity, resulting in enhanced dimethylation of histone H3 'Lys-36' (H3K36me2) (By similarity).
  Evidence for the pathway: by similarity

Pathway: tricarboxylic acid cycle (carbohydrate metabolism) in Mus musculus (Mouse).
